N-(4-O-glycerol-3-methoxybenzyl)nonivamide
Mus musculus, Comparative Toxicogenomics Database, MeSH C080418

Interactions in context:
- N-(4-O-glycerol-3-methoxybenzyl)nonivamide inhibits the reaction [Lipopolysaccharides results in increased expression of CYBB protein] (PMID 17855475)
- N-(4-O-glycerol-3-methoxybenzyl)nonivamide promotes the reaction [Lipopolysaccharides results in increased expression of IL10 protein] (PMID 17855475)
- N-(4-O-glycerol-3-methoxybenzyl)nonivamide inhibits the reaction [Lipopolysaccharides results in increased expression of IL1B protein] (PMID 17855475)
- N-(4-O-glycerol-3-methoxybenzyl)nonivamide inhibits the reaction [Lipopolysaccharides affects the localization of NFKB1 protein] (PMID 17855475)
- N-(4-O-glycerol-3-methoxybenzyl)nonivamide inhibits the reaction [Lipopolysaccharides results in increased degradation of NFKBIA protein] (PMID 17855475)
- N-(4-O-glycerol-3-methoxybenzyl)nonivamide inhibits the reaction [Lipopolysaccharides results in increased degradation of NFKBIB protein] (PMID 17855475)
- N-(4-O-glycerol-3-methoxybenzyl)nonivamide inhibits the reaction [Lipopolysaccharides results in increased expression of NOS2 protein] (PMID 17855475)
- N-(4-O-glycerol-3-methoxybenzyl)nonivamide inhibits the reaction [Lipopolysaccharides results in increased expression of PTGS2 protein] (PMID 17855475)
- N-(4-O-glycerol-3-methoxybenzyl)nonivamide inhibits the reaction [Lipopolysaccharides results in increased expression of TNF protein] (PMID 17855475)
